ATP2C1 (ATPase, Ca++ transporting, type 2C, member 1)
Signalling relations curated in SPIKE. Organism: Homo sapiens.

- Upstream: SP1 activates (+) ATP2C1 by transcription regulation [Kawada 2005, PMID 15955096]
- Interacts with: JAG2 (IP) [PMID 16713569]